One subsystem of Berzins2022 - Crypthecodinium cohnii medium scale model (BioModels MODEL2112300001), a genome-scale metabolic model of Crypthecodinium cohnii: 16 reactions.

1. 2-Methylacetyl-CoA thiolase, EC 2.3.1.9, 2.3.1.16
   Acetyl-CoA + Propanoyl-CoA <=> CoA + 2-Methylacetoacetyl-CoA  (cytoplasm)
   Rhea 30722; KEGG R00927
   Note: Included by getKEGGModelForOrganism (using HMMs)

2. (2S,3S)-3-hydroxy-2-methylbutanoyl-CoA:NAD+ oxidoreductase, EC 1.1.1.35, 1.1.1.178
   NAD+ + (2S,3S)-3-Hydroxy-2-methylbutanoyl-CoA <=> NADH + H+ + 2-Methylacetoacetyl-CoA  (cytoplasm)
   Rhea 13284; KEGG R04203
   Note: Included by getKEGGModelForOrganism (using HMMs)

3. (S)-3-Hydroxy-3-methylglutaryl-CoA hydro-lyase (trans-3-methylglutaconyl-CoA-forming), EC 4.2.1.18
   (S)-3-Hydroxy-3-methylglutaryl-CoA <=> H2O + 3-Methylglutaconyl-CoA  (cytoplasm)
   Rhea 21539; KEGG R02085
   Note: Included by getKEGGModelForOrganism (using HMMs)

4. 3-methylbutanoyl-CoA:electron-transfer flavoprotein 2,3-oxidoreductase, EC 1.3.8.4, 1.3.8.7
   FAD + 3-Methylbutanoyl-CoA <=> FADH2 + 3-Methylcrotonyl-CoA  (cytoplasm)
   Rhea 31066; KEGG R04095
   Note: Included by getKEGGModelForOrganism (using HMMs)

5. (2S,3S)-3-Hydroxy-2-methylbutanoyl-CoA hydro-liase, EC 4.2.1.17
   (2S,3S)-3-Hydroxy-2-methylbutanoyl-CoA <=> H2O + 2-Methylbut-2-enoyl-CoA  (cytoplasm)
   Rhea 31122; KEGG R04204
   Note: Included by getKEGGModelForOrganism (using HMMs)

6. (S)-2-methylbutanoyl-CoA:acceptor 2,3-oxidoreductase, EC 1.3.8.1, 1.3.8.7, 1.3.99.12
   Acceptor + (S)-2-Methylbutanoyl-CoA <=> Reduced acceptor + 2-Methylbut-2-enoyl-CoA  (cytoplasm)
   KEGG R03172
   Note: Included by getKEGGModelForOrganism (using HMMs)

7. 2-methylpropanoyl-CoA:(acceptor) 2,3-oxidoreductase, EC 1.3.8.1, 1.3.8.7, 1.3.99.12, 1.3.99.-
   Acceptor + 2-Methylpropanoyl-CoA <=> Reduced acceptor + 2-Methylprop-2-enoyl-CoA  (cytoplasm)
   Rhea 31098; KEGG R02661
   Note: Included by getKEGGModelForOrganism (using HMMs)

8. (S)-3-Hydroxyisobutyryl-CoA hydro-lyase, EC 4.2.1.17
   H2O + 2-Methylprop-2-enoyl-CoA <=> (S)-3-Hydroxyisobutyryl-CoA  (cytoplasm)
   Rhea 31178; KEGG R04224
   Note: Included by getKEGGModelForOrganism (using HMMs)

9. (S)-3-Hydroxyisobutyryl-CoA hydrolase, EC 3.1.2.4
   H2O + (S)-3-Hydroxyisobutyryl-CoA <=> CoA + (S)-3-Hydroxyisobutyrate  (cytoplasm)
   Rhea 31254; KEGG R05064
   Note: Included by getKEGGModelForOrganism (using HMMs)

10. 3-Hydroxy-2-methylpropanoate:NAD+ oxidoreductase, EC 1.1.1.31, 1.1.1.35
   NAD+ + (S)-3-Hydroxyisobutyrate <=> NADH + H+ + (S)-Methylmalonate semialdehyde  (cytoplasm)
   Rhea 31278; KEGG R05066
   Note: Included by getKEGGModelForOrganism (using HMMs)

11. Leucine transaminase  mitochondrial, EC 2.6.1.6, 2.6.1.42, 2.6.1.67
   2-Oxoglutarate + L-Leucine <=> L-Glutamate + 4-Methyl-2-oxopentanoate  (mitochondrion)
   Rhea 18324; KEGG R01090
   Note: Included by getKEGGModelForOrganism (using HMMs)

12. 3-methyl-2-oxobutanoate dehydrogenase, 3-Methyl-2-oxopentanoate transforming, EC 1.2.4.4
   Thiamin diphosphate + (S)-3-Methyl-2-oxopentanoic acid => CO2 + 2-Methyl-1-hydroxybutyl-ThPP  (cytoplasm)
   KEGG R07603
   Note: Included by getKEGGModelForOrganism (using HMMs)

13. 2-methylpropanoyl-CoA:enzyme N6-(dihydrolipoyl)lysine S-(2-methylpropanoyl)transferase, EC 2.3.1.168
   2-Methylpropanoyl-CoA + Enzyme N6-(dihydrolipoyl)lysine <=> CoA + [Dihydrolipoyllysine-residue (2-methylpropanoyl)transferase] S-(2-methylpropanoyl)dihydrolipoyllysine  (cytoplasm)
   Rhea 18868; KEGG R02662
   Note: Included by getKEGGModelForOrganism (using HMMs)

14. (S)-2-methylbutanoyl-CoA:enzyme N6-(dihydrolipoyl)lysine S-(2-methylbutanoyl)transferase, EC 2.3.1.168
   (S)-2-Methylbutanoyl-CoA + Enzyme N6-(dihydrolipoyl)lysine <=> CoA + [Dihydrolipoyllysine-residue (2-methylpropanoyl)transferase] S-(2-methylbutanoyl)dihydrolipoyllysine  (cytoplasm)
   KEGG R03174
   Note: Included by getKEGGModelForOrganism (using HMMs)

15. 3-methylbutanoyl-CoA:enzyme N6-(dihydrolipoyl)lysine S-(3-methylbutanoyl)transferase, EC 2.3.1.168
   3-Methylbutanoyl-CoA + Enzyme N6-(dihydrolipoyl)lysine <=> CoA + [Dihydrolipoyllysine-residue (2-methylpropanoyl)transferase] S-(3-methylbutanoyl)dihydrolipoyllysine  (cytoplasm)
   KEGG R04097
   Note: Included by getKEGGModelForOrganism (using HMMs)

16. enzyme N6-(dihydrolipoyl)lysine:NAD+ oxidoreductase, EC 1.8.1.4
   NAD+ + Enzyme N6-(dihydrolipoyl)lysine <=> NADH + H+ + Enzyme N6-(lipoyl)lysine  (cytoplasm)
   Rhea 15048; KEGG R07618
   Note: Included by getKEGGModelForOrganism (using HMMs)

Subsystem: Valine, leucine and isoleucine degradation